Organism: Homo sapiens

Regulation collected from pathway and interaction resources:
1. ATM (Serine-protein kinase ATM) acts on [this gene product] [SPIKE; PMID 17525332]
2. AR (Androgen receptor) regulates transcription of [this gene product] [HTRIdb; PMID 20610535]

Intercellular roles and location: intracellular

Target: PWWP3A
Identifier: Q2TAK8
Protein name: PWWP domain-containing DNA repair factor 3A